Caption: AKR1B10 activates Raf/MEK/ERK signaling cascade, which upregulates integrin α5. Integrin α5 associates with integrin β1, binds to fibronectin and activates focal adhesion signaling by phosphorylation of focal adhesion kinase (FAK) at residue Y397. Activated FAK provides a platform for Src binding and phosphorylation, which is followed by the activation of Y118-paxillin and Rac1. Meanwhile, AKR1B10-activated Raf/MEK/ERK signaling increases δ-catenin level, which in turn activates Rac1, and synergistically promotes breast cancer cell migration and invasion.
Paper: AKR1B10 promotes breast cancer metastasis through integrin α5/δ-catenin mediated FAK/Src/Rac1 signaling pathway. Chenfei Huang, et al. Oncotarget. 2016 Jul 12;7(28):43779-43791. PMC5190059, Figure 7
Pathway figure: AKR1B10 promotes breast cancer metastasis through integrin A5/D-catenin mediated FAK/Src/Rac1 signaling pathway
